Caption: Wybutosine biosynthetic pathway in eukaryotes (A) and wyosine biosynthetic pathway in Sulfolobus species (B). The steps catalyzed by ScTYW3 and the steps proposed to be catalyzed by SsTaw3 are shown within the gray boxes. 2-Oxoglutarate is abbreviated as 2-OG.
Paper: Structural and functional characterization of the TYW3/Taw3 class of SAM-dependent methyltransferases. Mark A. Currie, et al. RNA. 2017 Mar;23(3):346-354. PMC5311493, F1
Pathway figure: Wybutosine biosynthetic pathway in eukaryotes (A) and wyosine biosynthetic pathway in Sulfolobus species (B)
